Pathway figure: Schematic model for how S6K1 inhibits TLR2- or TLR4-mediated signaling pathways
Paper: S6K1 Negatively Regulates TAK1 Activity in the Toll-Like Receptor Signaling Pathway. So Yong Kim, et al. Mol Cell Biol. 2014 Feb;34(3):510-521. PMC3911500, F7
Text mining of the figure suggests these Homo sapiens genes: TLR2, TLR4, TRAF6, TAB1, TAB2

Caption: A schematic model for how S6K1 inhibits TLR2- or TLR4-mediated signaling pathways. Upon stimulation of TLR2 or TLR4 receptors, MyD88 binds to the cytoplasmic portion of the TLRs through interactions between individual TIR domains. IRAKs, such as IRAK-4 and IRAK-1, and TRAF6 are recruited to the receptor, and then phosphorylated IRAK-1 (by IRAK-4) dissociates from the receptor together with TRAF6. TRAF6 further interacts with TAK1, TAB1, and TAB2. TAB1 also interacts with p38α through its p38α-binding domain. TAB1 plays several roles in the regulation of the TAK1 complex, such as the recruitment of p38α MAPK to the TAK1 complex for the phosphorylation of TAB1 and induction of TAK1 catalytic activity. The activated TAK1 eventually induces the activation of NF-κB and AP-1 transcription factors through activation of the IKK complex and MAP kinases, respectively. In this study, we speculate on the inhibitory role of S6K1 in type 2 diabetes, inducing insulin resistance under conditions of nutrient overload. Under high-nutrient conditions, S6K1 acts as a negative regulator in insulin signaling. Simultaneously, S6K1 interacts with TAK1, which results in the inhibition of the association of TAB1 and p38α to TAK1. The inhibitory effect eventually induces the inhibition of NF-κB and AP-1 activation by the suppression of IKKs and p38/JNK activation, respectively.
